A KEGG ortholog group

Pathways:
* Neuroactive ligand-receptor interaction (map04080)
* Neuroactive ligand signaling (map04082)
* Glutamatergic synapse (map04724)
* map04900 (map04900)

Functional classification:
* KEGG Orthology (KO) > Brite Hierarchies > Protein families: signaling and cellular processes > Ion channels
* Ion channels > Ligand-gated channels > Glutamate (ionotropic)

The ortholog described above: glutamate receptor, ionotropic kainate 4
KEGG ortholog K05204
Symbol: GRIK4

Genes in model organisms:
* Homo sapiens (human): GRIK4
* Mus musculus (house mouse): Grik4
* Rattus norvegicus (rat): Grik4
* Danio rerio (zebrafish): grik4

Cross-references:
* GO: 0005234 0015277
* TC: 1.A.10.1.9

References:
* Kamboj RK et al. Molecular cloning, expression, and pharmacological characterization of humEAA1, a human kainate receptor subunit. J Neurochem 62:1-9 (1994) PMID:8263508
